1-acyl-sn-glycero-3-phosphoethanolamine (Saccharomyces cerevisiae): relations recorded in KEGG
The pairs below are inferred automatically from reactions and complexes. Any citations are for those, not for the pair itself.

1-acyl-sn-glycero-3-phosphoethanolamine is produced from phosphatidylethanolamine [PMID 14551214, 17082194, 19416660].
1-acyl-sn-glycero-3-phosphoethanolamine is used to produce coenzyme A [PMID 18195019, 18287005, 18458083, 18772128, 18781350, 19351971]; fatty acid; phosphatidylethanolamine [PMID 14551214, 17082194, 18195019, 18287005, 18458083, 18772128 and 3 more]; sn-glycero-3-phosphoethanolamine.
1-acyl-sn-glycero-3-phosphoethanolamine reacts with acyl-CoA [PMID 18195019, 18287005, 18458083, 18772128, 18781350, 19351971].